Pimeloyl-CoA biosynthesis in Methanocaldococcus jannaschii (strain ATCC 43067 / DSM 2661 / JAL-1 / JCM 10045 / NBRC 100440) (Methanococcus jannaschii)

Class: Metabolic intermediate metabolism

Sub-pathway: pimeloyl-CoA from pimelate
Step 1 of 1: 6-carboxyhexanoate--CoA ligase, gene bioW (MJ1297), UniProt Q58693, EC 6.2.1.14
  heptanedioate + ATP + CoA = 6-carboxyhexanoyl-CoA + AMP + diphosphate [RHEA:14781]
  Cofactors: Mg(2+)
  Function: Catalyzes the transformation of pimelate into pimeloyl-CoA with concomitant hydrolysis of ATP to AMP.
  Evidence for the pathway: by sequence model
